Type: peptide

Targets:
1. PAC1 receptor [ADCYAP1R1] (antagonist; pIC50 7.2; human; PMID 11931347)
2. VPAC1 receptor [VIPR1] (antagonist; pIC50 7.5; human; PMID 11931347)
3. VPAC2 receptor [VIPR2] (antagonist; pIC50 7.3; human; PMID 11931347)

Ligand: N-stearyl-[Nle17] neurotensin-(6-11)/VIP-(7-28)